Regulator: PRKG2
Type: protein
Organism: Homo sapiens
Identifier: Q13237
Protein name: cGMP-dependent protein kinase 2

Targets:
- PRKG2 up-regulates the activity of FOXO1 by phosphorylation at Ser152, Ser319. PMID 22393355
- PRKG2 up-regulates the activity of GRIA1 by phosphorylation at Ser863. PMID 18728399
- PRKG2 up-regulates the activity of PTPN6 by phosphorylation at Ser557, Ser553, Ser556. PMID 21177494
- PRKG2 up-regulates PTS by phosphorylation at Ser19. PMID 10531334
- PRKG2 down-regulates the activity of CTH by phosphorylation at Ser377. PMID 25900831
- PRKG2 down-regulates the activity of EGFR by phosphorylation at Thr430. PMID 35226996
- PRKG2 down-regulates the activity of GSK3B by phosphorylation. PMID 18551195
- PRKG2 down-regulates the activity of HCN2 by phosphorylation at Ser668. PMID 21347269
- PRKG2 down-regulates HSPB1 by phosphorylation at Ser78, Thr143, Ser82. PMID 19593530
- PRKG2 down-regulates the activity of PDGFRB by phosphorylation at Ser712, Ser254. PMID 29935031, PMID 35066967
- PRKG2 down-regulates the activity of PLCB3 by phosphorylation at Ser26, Ser1105. PMID 11278298
- PRKG2 down-regulates the activity of SLC9A3 by phosphorylation. PMID 25480791
- PRKG2 down-regulates the activity of SOX9 by phosphorylation. PMID 19543319
- PRKG2 acts, with unknown effect, on LASP1 by phosphorylation at Ser146. PMID 12571245